Curated chemical-gene interactions, Comparative Toxicogenomics Database
Organism: Mus musculus

Effects on cell and tissue processes:
- [2-chloroethyl ethyl sulfide affects metabolic process] which results in decreased abundance of the compound, in Plasma (PMID 34534560)

Compound: Thymine (MeSH D013941)
